Homoserine O-acetyltransferase (gene METAA, UniProt R9T6W8, HMDBP13999); also called HAT, Homoserine transacetylase, HTA

Organism: Candidatus Methanomassiliicoccus intestinalis Issoire-Mx1
EC: 2.3.1.31
Specific function: Transfers an acetyl group from acetyl-CoA to L-homoserine, forming acetyl-L-homoserine.
Domains: HTS (PF04204)

Pathways
Biosynthesis of amino acids (map01230); Biosynthesis of secondary metabolites (map01110); Cysteine and methionine metabolism (map00270); L-methionine biosynthesis via de novo pathway; Sulfur metabolism (map00920)

Gene Ontology
Biological process: L-methionine biosynthetic process from homoserine via O-succinyl-L-homoserine and cystathionine
Cellular component: cytoplasm
Molecular function: homoserine O-acetyltransferase activity; homoserine O-succinyltransferase activity

References
PMID 28581482, PMID 23846268